Relations of Homo sapiens MCTS1 in PhosphoSitePlus, through Pathway Commons

MCTS1 has its phosphorylation controlled by CDK1 [PMID 17016429, 21712546, 25159151]; MAPK1 [PMID 17016429]; MAPK3 [PMID 17016429].